Pathway figure: Sonic Hedgehog signaling maintains proliferation/self-renewal of cerebellar progenitor cells
Paper: Transcriptional Silencing by Polycomb-Group Proteins. Ueli Grossniklaus, et al. Cold Spring Harb Perspect Biol. 2014 Nov;6(11):a019331. PMC4413232, F10
Text mining of the figure suggests these Homo sapiens genes: SHH, GLI2, GLI1, PRC1

Caption: Sonic Hedgehog signaling maintains proliferation/self-renewal of cerebellar progenitor cells. The Shh signaling cascade regulates both the Rb pathway (which can be bound by the PRC2 RbAp48 protein) as well as the p53 pathway via Bmi1 control of the p16/p19 proliferation checkpoint. Inhibition of Smoothened (Smoh) by the Shh receptor Patched (Ptch) results in downstream signaling in the nucleus. One part of the signal induces N-Myc, Cyclin D1, and Cyclin D2, whereas the other part activates Bmi1 via the Gli effectors. (Adapted, with permission, from , © Elsevier.)
